A KEGG ortholog group

Reactions catalysed
- 4-Pyridoxolactone + H2O <=> 4-Pyridoxate (R02992)

Pathways
- Vitamin B6 metabolism (map00750)
- Microbial metabolism in diverse environments (map01120)

Functional classification
- Enzymes > 3. Hydrolases > 3.1  Acting on ester bonds > 3.1.1  Carboxylic-ester hydrolases > 3.1.1.27  this ortholog

The ortholog described above: 4-pyridoxolactonase
KEGG ortholog K18610
Symbol: pdla
EC: 3.1.1.27

Cross-references
- COG: COG0491
- GO: 0047585

References
- Funami J et al. 4-Pyridoxolactonase from a symbiotic nitrogen-fixing bacterium Mesorhizobium loti: cloning, expression, and characterization. Biochim Biophys Acta 1753:234-9 (2005) doi:10.1016/j.bbapap.2005.08.026
